NHSL3 (KIAA1522)
Signalling relations curated in SPIKE. Organism: Homo sapiens.

Upstream: ATM regulates (effect not stated) NHSL3 by phosphorylation [Matsuoka 2007, PMID 17525332]